Gipr (MGI:MGI:1352753)
GO-CAM causal activity model. Organism: Mus musculus.

Annotated activities:
- Gipr acts causally upstream of or within neuropeptide signaling pathway [author statement supported by traceable reference: PMID 10611300]
- Gipr acts causally upstream of or within endocrine pancreas development [mutant phenotype: PMID 21270265]
- Gipr has signaling receptor activity [author statement supported by traceable reference: PMID 10611300]